Pentose phosphate pathway in Geotalea uraniireducens (strain Rf4) (Geobacter uraniireducens)

Class: Carbohydrate degradation

Sub-pathway: D-glyceraldehyde 3-phosphate and beta-D-fructose 6-phosphate from D-ribose 5-phosphate and D-xylulose 5-phosphate (non-oxidative stage)
Step 2 of 3: Transaldolase, gene tal (Gura_0705), UniProt A5GBY8, EC 2.2.1.2
  D-sedoheptulose 7-phosphate + D-glyceraldehyde 3-phosphate = D-erythrose 4-phosphate + beta-D-fructose 6-phosphate [RHEA:17053]
  Location: Cytoplasm
  Evidence for the pathway: by sequence model
